MNXR130371: putrescine carbamoyltransferase

Reaction: carbamoyl phosphate + hexane-1,6-diamine = N-Carbamoyl-1,6-diaminohexane + phosphate
Not balanced or not checked.
Compounds:
- carbamoyl phosphate (MNXM138; chebi:58228), CH2NO5P, charge -2, SMILES [H]N([H])C(=O)OP(=O)([O-])[O-]
- hexane-1,6-diamine (MNXM56426; chebi:39618), C6H16N2, charge 0, SMILES NCCCCCCN
- N-Carbamoyl-1,6-diaminohexane (MNXM168523; sabiorkM:26341)
- phosphate (MNXM9; chebi:43474), HO4P, charge -2, SMILES [H]OP(=O)([O-])[O-]
EC numbers: 2.1.3.6 (putrescine carbamoyltransferase)

The same reaction in each source database:
- SABIO-RK 11273: Carbamoyl phosphate + 1,6-Diaminohexane = Phosphate + N-Carbamoyl-1,6-diaminohexane
